Reaction catalysed:
- 3,4-dihydroxybenzoate + O2 = 3-carboxy-cis,cis-muconate + 2 H(+)
Rhea reactions: 3,4-dihydroxybenzoate + O2 = 3-carboxy-cis,cis-muconate + 2 H(+) (RHEA:10084)
Cofactors recorded on its proteins: Fe(3+) (6)
Pathways recorded on its proteins:
- Aromatic compound metabolism; beta-ketoadipate pathway; 3-carboxy-cis,cis-muconate from 3,4-dihydroxybenzoate (4)

Swiss-Prot proteins (6 in 6 organisms):
- Acinetobacter baylyi (strain ATCC 33305 / BD413 / ADP1): pcaH (P20372)
- Aspergillus nidulans (strain FGSC A4 / ATCC 38163 / CBS 112.46 / NRRL 194 / M139) (Emericella nidulans): AN8566 (Q5AT14)
- Aspergillus niger (strain ATCC MYA-4892 / CBS 513.88 / FGSC A1513): prcA (A2R1P9)
- Burkholderia cepacia (Pseudomonas cepacia): pcaH (P15110)
- Pseudomonas putida (Arthrobacter siderocapsulatus): pcaH (P00437)
- Rhodococcus jostii (strain RHA1): pcaH (C0HMM7)

This is EC 1.13.11.3, protocatechuate 3,4-dioxygenase.
Other names: protocatechuate oxygenase
Class: Oxidoreductases (EC 1.-.-.-) > Acting on single donors with incorporation of molecular oxygen (oxygenases). The oxygen incorporated need not be derived from O2 (EC 1.13.-.-) > With incorporation of two atoms of oxygen (EC 1.13.11.-)
Comments:
- The enzyme, which participates in the degradation of aromatic compounds, catalyzes the intradiol addition of both oxygen atoms from molecular oxygen, resulting in ortho-cleavage of the aromatic ring.
- The type of cleavage leads to mineralization via the intermediate 3-oxoadipate.
- Formerly EC 1.13.1.3 and EC 1.99.2.3.
